MNXR173680: quinate:quinone 3-oxidoreductase

Reaction: a quinol + 3-dehydroquinate = C15602 + L-quinate
Not balanced or not checked.
EC numbers: 1.1.5.8 (quinate/shikimate dehydrogenase (quinone))

The same reaction in each source database:
- ModelSEED rxn16165 (quinate:quinone 3-oxidoreductase; R09322): Quinate + C15602 = 5-Dehydroquinate + p-Hydroquinone
